Pathway: malonyl-CoA biosynthesis
Organism: Bradyrhizobium sp. (strain ORS 278)

Class: Lipid metabolism

Sub-pathway: malonyl-CoA from acetyl-CoA
Step 1 of 1: Acetyl-coenzyme A carboxylase carboxyl transferase subunit alpha, gene accA (BRADO0606), UniProt A4YKW6, EC 2.1.3.15
  N(6)-carboxybiotinyl-L-lysyl-[protein] + acetyl-CoA = N(6)-biotinyl-L-lysyl-[protein] + malonyl-CoA [RHEA:54728]
  Location: Cytoplasm
  Function: Component of the acetyl coenzyme A carboxylase (ACC) complex. First, biotin carboxylase catalyzes the carboxylation of biotin on its carrier protein (BCCP) and then the CO(2) group is transferred by the carboxyltransferase to acetyl-CoA to form malonyl-CoA.
  Evidence for the pathway: by sequence model
Step 1 of 1: Acetyl-coenzyme A carboxylase carboxyl transferase subunit beta, gene accD (BRADO0089), UniProt A4YJI4, EC 2.1.3.15
  N(6)-carboxybiotinyl-L-lysyl-[protein] + acetyl-CoA = N(6)-biotinyl-L-lysyl-[protein] + malonyl-CoA [RHEA:54728]
  Location: Cytoplasm
  Evidence for the pathway: by sequence model
